long-chain fatty acid activation in an organism that the file does not name
Subsystem of OptFlux repository model iCyc792, a genome-scale metabolic model of an organism that the file does not name. It holds 2 reactions and 13 genes.
The model file names no subsystems; reactions are grouped by the subsystem or pathway that their identifiers have in BiGG, VMH, KEGG or MetaCyc, so a group may be only a fragment of its pathway.

reaction | equation | compartment | EC | gene rule | PMID
rxn05736: fatty-acid--CoA ligase (tetradecanoate) | H+ + ATP + CoA + Myristic acid → PPi + AMP + Myristoyl-CoA | cytosol | 6.2.1.3 | PCC7424_0439 or PCC7424_0824 or PCC7424_2736 or PCC7424_4985 or PCC7424_5750 or PCC7424_5751 or PCC7424_5752 or PCC7424_5753 or PCC7424_5756 or PCC7424_5757 or PCC7424_5870 or PCC7424_5871 or PCC7424_5872 | -
rxn09449: fatty-acid--CoA ligase (octadecanoate) | H+ + ATP + CoA + ocdca → PPi + AMP + strcoa | cytosol | 6.2.1.3 | PCC7424_0439 or PCC7424_0824 or PCC7424_2736 or PCC7424_4985 or PCC7424_5750 or PCC7424_5751 or PCC7424_5752 or PCC7424_5753 or PCC7424_5756 or PCC7424_5757 or PCC7424_5870 or PCC7424_5871 or PCC7424_5872 | -